RHEA:35547: mycocyclosin synthase

Enzyme classification: EC 1.14.19.70, mycocyclosin synthase
Equation: cyclo(L-tyrosyl-L-tyrosyl) + 2 reduced [2Fe-2S]-[ferredoxin] + O2 + 2 H(+) = mycoclysin + 2 oxidized [2Fe-2S]-[ferredoxin] + 2 H2O
Left side:
- cyclo(L-tyrosyl-L-tyrosyl): CHEBI:65063; formula C18H18N2O4, charge 0; SMILES O=C1N[C@@H](Cc2ccc(O)cc2)C(=O)N[C@H]1Cc1ccc(O)cc1
- O2 [dioxygen]: CHEBI:15379; formula O2, charge 0; SMILES O=O
- 2 x reduced [2Fe-2S]-[ferredoxin]: GENERIC:10001; reactive part [2Fe-2S](1+) (CHEBI:33738)
- 2 x H(+) [hydron]: CHEBI:15378; formula H, charge 1; SMILES [H+]
Right side:
- mycoclysin [mycocyclosin]: CHEBI:71596; formula C18H16N2O4, charge 0; SMILES O=C1N[C@H]2Cc3ccc(O)c(c3)-c3cc(ccc3O)C[C@@H]1NC2=O
- 2 x oxidized [2Fe-2S]-[ferredoxin]: GENERIC:10000; reactive part [2Fe-2S](2+) (CHEBI:33737)
- 2 x H2O [water]: CHEBI:15377; formula H2O, charge 0; SMILES O
Reaction SMILES (left to right): O=C1N[C@@H](CC2=CC=C(O)C=C2)C(=O)N[C@H]1CC1=CC=C(O)C=C1.S1[Fe]S[Fe+]1.S1[Fe]S[Fe+]1.O=O.[H+].[H+]>>O=C1N[C@H]2CC3=C/C=C(O)\C(=C/3)C3=CC(=CC=C3O)C[C@@H]1NC2=O.S1[Fe+]S[Fe+]1.S1[Fe+]S[Fe+]1.[H]O[H].[H]O[H]
Status: approved, chemically balanced.
Cross-references: MetaCyc RXN-14313; KEGG R10323

Enzymes curated in Swiss-Prot (2 proteins, 2 organisms):
- Mycobacterium tuberculosis (strain ATCC 25618 / H37Rv): cyp121, Mycocyclosin synthase (P9WPP7; experimental; PMID:19416919)
- Mycobacterium tuberculosis (strain CDC 1551 / Oshkosh): cyp121, Mycocyclosin synthase (P9WPP6; by similarity)

Literature: PMID:19416919
